SPTA1 (spectrin, alpha, erythrocytic 1 (elliptocytosis 2))
Signalling relations curated in SPIKE. Organism: Homo sapiens.

Upstream: ATM regulates (effect not stated) SPTA1 by phosphorylation. Shelly
Interacts with: FASLG [PMID 19807924]; SPTBN1 (Y2H) [PMID 12820899, 17145710]; SPTB (Y2H) [PMID 17145710]; ABI1 (Y2H) [PMID 9593709, 17145710]